L-carnitine degradation I

Organisms with evidence: Escherichia coli str. K-12 substr. MG1655
Source: MetaCyc

Reaction steps:
1. γ-butyrobetaine + L-carnitine [out] => γ-butyrobetaine [out] + L-carnitine (TRANS-RXN-100)
   enzyme: L-carnitine:gamma-butyrobetaine antiport, gene not recorded
2. coenzyme A + L-carnitine + ATP => L-carnitinyl-CoA + AMP + diphosphate (EC 6.2.1.48; LCARNCOALIG-RXN)
   enzyme: carnitine—CoA ligase [Escherichia coli], encoded by caiC (b0037); located in cytosol
3. γ-butyrobetainyl-CoA + L-carnitine => γ-butyrobetaine + L-carnitinyl-CoA (EC 2.8.3.21; RXN0-3601)
   enzyme: γ-butyrobetainyl-CoA:carnitine CoA transferase [Escherichia coli], encoded by caiB (b0038); located in cytosol
   follows step 5
4. L-carnitinyl-CoA <=> H2O + crotonobetainyl-CoA (EC 4.2.1.149; CARNDETRU-RXN)
   enzyme: crotonobetainyl-CoA hydratase [Escherichia coli], encoded by caiD (b0036); located in cytosol
   follows step 2
5. crotonobetainyl-CoA + a reduced electron-transfer flavoprotein => γ-butyrobetainyl-CoA + an oxidized electron-transfer flavoprotein + H+ (EC 1.3.8.13; CROBETREDUCT-RXN)
   enzyme: crotonobetainyl-CoA reductase [Escherichia coli], encoded by caiA (b0039); cofactors: FAD; inhibited by EDTA, D-carnitine, Cu2+, γ-butyrobetaine (competitive), Hg2+, choline; located in inner membrane (sensu Gram-negative Bacteria), cytosol

Genes (4): caiC, caiB, caiD, caiA

Identifier: CARNMET-PWY
Synonyms: L-carnitine respiration
Pathway class: Anaerobic Respiration; L-Carnitine Degradation
Expected taxonomic range: Bacteria
